tRNA charging in Escherichia coli ATCC 8739
Subsystem of iEC1349_Crooks, a genome-scale metabolic model of Escherichia coli ATCC 8739. It holds 22 reactions and 24 genes.
The model file names no subsystems; reactions are grouped by the subsystem or pathway that their identifiers have in BiGG, VMH, KEGG or MetaCyc, so a group may be only a fragment of its pathway.

1. Alanyl-tRNA synthetase, EC 6.1.1.7
   L-Alanine + ATP + TRNA(Ala) -> L-Alanyl-tRNA(Ala) + AMP + Diphosphate  (cytosol)
   Genes: ECOLC_RS05410

2. Aspartyl-tRNA synthetase, EC 6.1.1.12, 6.1.1.23
   L-Aspartate + ATP + TRNA(Asp) -> AMP + L-Aspartyl-tRNA(Asp) + Diphosphate  (cytosol)
   Genes: ECOLC_RS09480

3. Arginyl-tRNA synthetase, EC 6.1.1.19
   L-Arginine + ATP + TRNA(Arg) -> AMP + L-Arginyl-tRNA(Arg) + Diphosphate  (cytosol)
   Genes: ECOLC_RS09430

4. Asparaginyl-tRNA synthetase, EC 6.1.1.22
   L-Asparagine + ATP + TRNA Asn -> AMP + L-Asparaginyl-tRNA(Asn) + Diphosphate  (cytosol)
   Genes: ECOLC_RS14325

5. Cysteinyl-tRNA synthetase, EC 6.1.1.16, 6.1.1.15
   ATP + L-Cysteine + TRNA(Cys) -> AMP + L-Cysteinyl-tRNA(Cys) + Diphosphate  (cytosol)
   Genes: ECOLC_RS16660

6. Glutaminyl-tRNA synthetase, EC 6.1.1.18
   ATP + L-Glutamine + TRNA(Gln) -> AMP + L-Glutaminyl-tRNA(Gln) + Diphosphate  (cytosol)
   Genes: ECOLC_RS16000

7. Glycyl-tRNA synthetase, EC 6.1.1.14
   ATP + Glycine + TRNA(Gly) -> AMP + Glycyl-tRNA(Gly) + Diphosphate  (cytosol)
   Genes: ECOLC_RS00810 and ECOLC_RS00805

8. Histidyl-tRNA synthetase, EC 6.1.1.21
   ATP + L-Histidine + TRNA(His) -> AMP + L-Histidyl-tRNA(His) + Diphosphate  (cytosol)
   Genes: ECOLC_RS06250

9. Isoleucyl-tRNA synthetase, EC 6.1.1.5
   ATP + L-Isoleucine + TRNA(Ile) -> AMP + L-Isoleucyl-tRNA(Ile) + Diphosphate  (cytosol)
   Genes: ECOLC_RS19485

10. Leucyl-tRNA synthetase, EC 6.1.1.4
   ATP + L-Leucine + TRNA(Leu) -> AMP + L-Leucyl-tRNA(Leu) + Diphosphate  (cytosol)
   Genes: ECOLC_RS16170

11. Phenylalanyl-tRNA synthetase, EC 6.1.1.20
   ATP + L-Phenylalanine + TRNA(Phe) -> AMP + L-Phenylalanyl-tRNA(Phe) + Diphosphate  (cytosol)
   Genes: ECOLC_RS10310 and ECOLC_RS10305

12. Prolyl-tRNA synthetase, EC 6.1.1.15
   ATP + L-Proline + TRNA(Pro) -> AMP + Diphosphate + L-Prolyl-tRNA(Pro)  (cytosol)
   Genes: ECOLC_RS18630

13. Seryl-tRNA synthetase (selenocystein), EC 6.1.1.11
   ATP + L-Serine + TRNA(SeCys) -> AMP + Diphosphate + L-Seryl-tRNA(Sec)  (cytosol)
   Genes: ECOLC_RS14515

14. Selenocysteine synthase, EC 2.9.1.1
   Selenophosphate + L-Seryl-tRNA(Sec) -> H+ + Phosphate + L-Selenocysteinyl-tRNA(Sec)  (cytosol)
   Genes: ECOLC_RS00635

15. Seryl-tRNA synthetase, EC 6.1.1.11
   ATP + L-Serine + TRNA(Ser) -> AMP + Diphosphate + L-Seryl-tRNA(Ser)  (cytosol)
   Genes: ECOLC_RS14515

16. Threonyl-tRNA synthetase, EC 6.1.1.3
   ATP + L-Threonine + TRNA(Thr) -> AMP + Diphosphate + L-Threonyl-tRNA(Thr)  (cytosol)
   Genes: ECOLC_RS10280

17. Valyl-tRNA synthetase, EC 6.1.1.9
   ATP + TRNA(Val) + L-Valine -> AMP + Diphosphate + L-Valyl-tRNA(Val)  (cytosol)
   Genes: ECOLC_RS20195

18. Tyrosyl-tRNA synthetase, EC 6.1.1.1
   ATP + TRNA(Tyr) + L-Tyrosine -> AMP + Diphosphate + L-Tyrosyl-tRNA(Tyr)  (cytosol)
   Genes: ECOLC_RS10705

19. Tryptophanyl-tRNA synthetase, EC 6.1.1.2
   ATP + TRNA(Trp) + L-Tryptophan -> AMP + Diphosphate + L-Tryptophanyl-tRNA(Trp)  (cytosol)
   Genes: ECOLC_RS01750

20. Methionyl-tRNA synthetase, EC 6.1.1.10
   ATP + L-Methionine + TRNA(Met) -> AMP + L-Methionyl-tRNA (Met) + Diphosphate  (cytosol)
   Genes: metG [ECOLC_RS08205]

21. Methionyl-tRNA formyltransferase, EC 2.1.2.9
   10-Formyltetrahydrofolate + L-Methionyl-tRNA (Met) -> N-Formylmethionyl-tRNA + H+ + 5,6,7,8-Tetrahydrofolate  (cytosol)
   Genes: ECOLC_RS02240

22. Lysyl-tRNA synthetase, EC 6.1.1.6
   ATP + L-Lysine + TRNA(Lys) -> AMP + L-Lysine-tRNA (Lys) + Diphosphate  (cytosol)
   Genes: ECOLC_RS20960 or ECOLC_RS04355

Genes: ECOLC_RS05410, ECOLC_RS09480, ECOLC_RS09430, ECOLC_RS14325, ECOLC_RS16660, ECOLC_RS16000, ECOLC_RS00810, ECOLC_RS00805, ECOLC_RS06250, ECOLC_RS02240, ECOLC_RS19485, ECOLC_RS16170, ECOLC_RS10310, ECOLC_RS10305, ECOLC_RS18630, ECOLC_RS00635, ECOLC_RS14515, ECOLC_RS10280, ECOLC_RS20195, ECOLC_RS10705, ECOLC_RS01750, metG, ECOLC_RS20960, ECOLC_RS04355